MNXR197194: reaction in the MetaNetX namespace

Reaction: maleylacetate (MNXM1363849) + 2 H(+) (MNXM1) + chloride (MNXM735978) = 2-[(2R)-2-chloro-2,5-dihydro-5-oxofuryl]acetate (MNXM733093) + H2O (WATER)
Mass and charge balanced.

The same reaction in each source database:
- MetaCyc RXN-9913: (2R)-2-chloro-2,5-dihydro-5-oxofuran-2-acetate + H2O => 2 H+ + 2-maleylacetate + chloride
